Regulon: NagC regulon
Organism: Serratia proteamaculans 568
Source: RegPrecise 3
Regulator type: Transcription factor
Regulation mode: repressor (activator)
Size: 10 genes in 4 operons
Method: comparative genomics reconstruction; positions are relative to the first gene's start codon
Biological process: N-acetylglucosamine utilization
Effector: N-acetylglucosamine-6-phosphate
Regulator family: ROK
Regulator locus tag: Spro_1225
Regulog: NagC - Enterobacteriales

Regulated operons:
Operon nagB-nagA-nagC-nagD
  Site: ATTATTTCGTATCGCAAATTAAA at -225 (score 6)
  nagB (Spro_1227): Glucosamine-6-phosphate deaminase (EC 3.5.99.6)
  nagA (Spro_1226): N-acetylglucosamine-6-phosphate deacetylase (EC 3.5.1.25)
  nagC (Spro_1225): N-acetylglucosamine-6P-responsive transcriptional repressor NagC, ROK family
  nagD (Spro_1224): Phosphatase NagD predicted to act in N-acetylglucosamine utilization subsystem
Operon nagE
  Site: TTTAATTTGCGATACGAAATAAT at -132 (score 6)
  nagE (Spro_1228): PTS system, N-acetylglucosamine-specific IIABC component
Operon glmU-glmS
  Site: CTTTTTTTTTGTTTTAAAATAAG at -242 (score 5)
  glmU (Spro_0010): N-acetylglucosamine-1-phosphate uridyltransferase (EC 2.7.7.23) / Glucosamine-1-phosphate N-acetyltransferase (EC 2.3.1.157)
  glmS (Spro_0011): Glucosamine--fructose-6-phosphate aminotransferase [isomerizing] (EC 2.6.1.16)
Operon manX-manY-manZ
  Site: ATTTTTTCACTCACTAAAATAAA at -195 (score 5.1)
  manX (Spro_2813): PTS system, mannose-specific IIAB component
  manY (Spro_2814): PTS system, mannose-specific IIc component
  manZ (Spro_2815): PTS system, mannose-specific IID component
